4-Hydroxyacid
KEGG compound C01991
Also called: 4-Hydroxyalkanoic acid; 4-Hydroxycarboxylic acid

## Properties
  Formula: C4H8O3
  Exact mass: 104.0473
  Mol weight: 104.10

## Reactions
  gamma-Butyrolactone + H2O <=> 4-Hydroxyacid (R03708, EC 3.1.1.25)

## Comment
  Generic compound in reaction hierarchy
  4-Hydroxybutanoate (non-generic)

## Cross-references
  PubChem: 5088
  ChEBI: 30830
  NIKKAJI: J2.691C
